Enzyme class EC 6.2.-.-: Ligases > Forming carbon-sulfur bonds

Members:

- EC 6.2.1.-: Acid--thiol ligases
- EC 6.2.2.-: Amide--thiol ligases
